# SID1 transmembrane family member 1
KEGG ortholog K26111
Symbol: SIDT1

[Functional classification]
KEGG Orthology (KO) > Brite Hierarchies > Protein families: genetic information processing > Membrane trafficking
Membrane trafficking > Endosome - Lysosome transport > Others > Others

[Genes in model organisms]
Homo sapiens (human): SIDT1
Mus musculus (house mouse): Sidt1
Caenorhabditis elegans (nematode): chup-1
Rattus norvegicus (rat): Sidt1

[Cross-references]
GO: 0051033
TC: 1.A.79.1.2

[References]
Mendez-Acevedo KM et al. A novel family of mammalian transmembrane proteins involved in cholesterol transport. Sci Rep 7:7450 (2017) PMID:28785058
Nguyen TA et al. SIDT1 Localizes to Endolysosomes and Mediates Double-Stranded RNA Transport into the Cytoplasm. J Immunol 202:3483-3492 (2019) PMID:31061008
